AKT signaling pathway is known to be regulated by miR-21 through the targeting and suppression of the tumor suppressor phosphatase and tensin homolog (PTEN)
Emerging Tumor Biomarkers in Pancreatic Cancer and Their Clinical Implications. Dimitrios Stefanoudakis, et al. Curr Issues Mol Biol. 2025 May;47(5). PMC12109847, F2

The AKT signaling pathway is known to be regulated by miR-21 through the targeting and suppression of the tumor suppressor phosphatase and tensin homolog (PTEN). Normally, PTEN dephosphorylates phosphatidylinositol-3,4,5-triphosphate (PIP3), preventing AKT activation. However, reduced PTEN levels due to miR-21 result in increased PIP3 levels and, thus, sustained phosphorylation and the activation of AKT. This boosts cell survival, proliferation, and apoptosis resistance, all leading to tumor progression. The figure shows how miR-21 affects the PTEN/AKT pathway and its oncogenic role in cancer development [71,72]. Created with BioRender.com; https://BioRender.com/f76q527 (accessed on 8 February 2025)

Candidate Homo sapiens genes, from OCR of the figure and alias matching: PDK1, TSC1, TSC2, RHEB, PTEN
